tetracycline 7-halogenase / FADH2 O2-dependent halogenase
KEGG ortholog K14257
Symbol: ctcP, cts4, prnC
EC: 1.14.19.49, 1.14.19.-

Reactions catalysed
Monodechloroaminopyrrolnitrin + FADH2 + Cl- + Oxygen + H+ <=> Aminopyrrolnitrin + FAD + 2 H2O (R11106)
Tetracycline + FADH2 + Cl- + Oxygen + H+ <=> Chlortetracycline + FAD + 2 H2O (R11478)
4-Keto-anhydrotetracycline + FADH2 + Cl- + Oxygen + H+ <=> 4-Ketoanhydrochlortetracycline + FAD + 2 H2O (R05456)

Pathways
Tetracycline biosynthesis (map00253)
Staurosporine biosynthesis (map00404)
Biosynthesis of type II polyketide products (map01057)
Metabolic pathways (map01100)
Biosynthesis of secondary metabolites (map01110)

Modules
Pyrrolnitrin biosynthesis, tryptophan => pyrrolnitrin (M00790)
Chlortetracycline biosynthesis, pretetramide => chlortetracycline (M00823)

Functional classification
KEGG Orthology (KO) > Brite Hierarchies > Protein families: metabolism > Polyketide biosynthesis proteins
Enzymes > 1. Oxidoreductases > 1.14  Acting on paired donors, with incorporation or reduction of molecular oxygen > 1.14.19  With oxidation of a pair of donors resulting in the reduction of O2 to two molecules of water > 1.14.19.49  tetracycline 7-halogenase
Polyketide biosynthesis proteins > Polyketide tailoring proteins > Halogenase

Cross-references
COG: COG0644

References
Dairi T et al. Cloning and nucleotide sequence of the gene responsible for chlorination of tetracycline. Biosci Biotechnol Biochem 59:1099-106 (1995) PMID:7612997 [cts4]
Hammer PE et al. Four genes from Pseudomonas fluorescens that encode the biosynthesis of pyrrolnitrin. Appl Environ Microbiol 63:2147-54 (1997) PMID:9172332 [prnC]
Zhu T et al. Deciphering and engineering of the final step halogenase for improved chlortetracycline biosynthesis in industrial Streptomyces aureofaciens. Metab Eng 19:69-78 (2013) PMID:23800859 [ctcP]
Vaillancourt FH et al. Nature's inventory of halogenation catalysts: oxidative strategies predominate. Chem Rev 106:3364-78 (2006) doi:10.1021/cr050313i
